Relations of Homo sapiens choline in Recon X, through Pathway Commons
The pairs below are inferred automatically from reactions and complexes. Any citations are for those, not for the pair itself.

choline is produced from 1,2-diacyl-sn-glycero-3-phosphocholine(1+) [PMID 8530346, 9395408, 9582313, 11481335]; 1-alkyl-sn-glycero-3-phosphocholine; L-serine; acetylcholine [PMID 1517212, 1748670, 10861222, 11053835, 11283752, 18457821]; choline alfoscerate [PMID 14702039, 18667693]; choline phosphate(1-) [PMID 15175005]; coenzyme A(4-) [PMID 10861222].
choline is used to produce 1,2-diacyl-sn-glycero-3-phosphocholine(1+); 1-alkyl-sn-glycero-3-phosphocholine; L-serine; acetylcholine [PMID 1339386, 10861222]; betaine aldehyde [PMID 12951056, 14429690, 15321791]; choline phosphate(1-); coenzyme A(4-) [PMID 1339386, 10861222].
choline reacts with 1-alkyl-sn-glycerol 3-phosphate(2-); FAD [PMID 15321791]; acetyl-CoA(4-) [PMID 1339386, 10861222]; phosphatidyl-L-serine.